Organism: Streptococcus pneumoniae serotype 2 (strain D39 / NCTC 7466)

Sub-pathway: GMP from XMP (L-Gln route)
Step 1 of 1: GMP synthase [glutamine-hydrolyzing], gene guaA (SPD_1274), UniProt Q04JQ8, EC 6.3.5.2
  XMP + L-glutamine + ATP + H2O = GMP + L-glutamate + AMP + diphosphate + 2 H(+) [RHEA:11680]
  Evidence for the pathway: by sequence model

Pathway: GMP biosynthesis (purine metabolism) in Streptococcus pneumoniae serotype 2 (strain D39 / NCTC 7466).
